Pathway figure: Interferon (IFN)-λ polymorphisms are associated with hepatitis C virus (HCV) spontaneous resolution and response to treatment
Paper: Type III Interferons in Hepatitis C Virus Infection. Maude Boisvert, et al. Front Immunol. 2016;7:628. PMC5179541, F1
Possible Mus musculus genes, matched automatically to the figure's text: ag, Ifna, Usp18, Tlr3

Caption: Interferon (IFN)-λ polymorphisms are associated with hepatitis C virus (HCV) spontaneous resolution and response to treatment. (A) In HCV acutely infected individuals, IFN-λ3 rs12979860 CC and IFN-λ4 rs368234815 TT favorable alleles are strongly associated with spontaneous resolution. Hepatocyte infection triggers the production of IFN-λ that then induce the expression of hundreds of interferon-stimulated genes (ISGs). In individuals carrying the favorable alleles, production of IFN-λ is moderate, and the ISGs induction is more focused, leading to an effective antiviral state and increased rate of spontaneous resolution of infection. On the other hand, carriers of the unfavorable alleles exhibit stronger IFN-λ production and a more diverse array of ISGs can be detected. This will also induce the expression of USP18, an inhibitor of the IFN signaling pathway, leading to an impaired antiviral state and an increased rate of chronic HCV infection. (B) In chronically infected individuals carrying the favorable allele, basal level of IFN-λ and ISGs is relatively low and treatment with IFN-α can induce a potent antiviral state leading to viral clearance or SVR. In individuals carrying the unfavorable allele, a high basal level of IFN-λ, ISGs, and USP18 will lead to a refractory state and unresponsiveness to the IFN-α treatment and failure to clear the infection.
